imidapril
Homo sapiens, Comparative Toxicogenomics Database, MeSH C065166

Interactions in context:
- ACE2 gene SNP results in increased susceptibility to imidapril (PMID 27121444)
- CES1 protein results in increased hydrolysis of and results in increased activity of imidapril (PMID 9300133)
- CES1 protein results in increased metabolism of and results in increased activity of imidapril (PMID 31268531)
- Dust inhibits the reaction [CES1 protein results in increased metabolism of and results in increased activity of imidapril] (PMID 31268531)
- tert-butylphenyl diphenyl phosphate inhibits the reaction [CES1 protein results in increased metabolism of and results in increased activity of imidapril] (PMID 31268531)
- triphenyl phosphate inhibits the reaction [CES1 protein results in increased metabolism of and results in increased activity of imidapril] (PMID 31268531)
- CYP11B2 gene polymorphism affects the susceptibility to imidapril (PMID 16765146)

Effects on cell and tissue processes:
- [imidapril co-treated with Indapamide] results in decreased regulation of blood pressure, in Cardiovascular System (PMID 18388088)
- [ACE2 gene SNP results in increased susceptibility to imidapril] which affects regulation of systemic arterial blood pressure, in Cardiovascular System (PMID 27121444)
